Organism: Homo sapiens
Category: Metabolic

Summary:
Metabolites of Butalbital are predicted with biotransformer.

Proteins:
Cytochrome P450 3A4 (CYP3A4, P08684)

Compounds and other labels in the diagram:
Butalbital; Liver

References:
PMID 35536252

Pathway: Butalbital Predicted Metabolism Pathway new (PW175986)